Pathway figure: Regulation and interaction of Rac1-related signaling pathways at the postsynaptic terminal
Paper: Stress-Sensitive Protein Rac1 and Its Involvement in Neurodevelopmental Disorders. Xiaohui Wang, et al. Neural Plast. 2020;2020:8894372. PMC7707960, Figure 1
Candidate Homo sapiens genes, from OCR of the figure and alias matching: BDNF, SHANK3, MECP2, AUTS2, CDKL5, ELMO2, RAC1, HT

Caption: Regulation and interaction of Rac1-related signaling pathways at the postsynaptic terminal. Effectors of FXS and Huntington's disease, such as FMRP and HTT, can directly activate or inhibit Rac1 activity to modulate its downstream signaling cascades, mainly via the Rac1-PAK-cofilin pathway, which subsequently influences synaptic plasticity. In schizophrenia, NMDA receptors activate Kal-7 via TIAM1, while DISC1 and NRG1/ErbB4 interact with Kal-7 to activate or inhibit Rac1. In ASD, SHANK3 directly modulates Rac1 activity, while other effectors like AUTS2, P-Rex-1, and Elmo2/Dock180 form a complex to modulate Rac1 activity and then affect NMDA receptor activity through the PAK pathway. In Rett syndrome, BDNF activates TrkB receptors to modulate the activity of CDKL5 and MECP2 that further regulate the function of the Rac1-cofilin pathway. Abnormalities of these proteins in any pathways may affect neuroplasticity and cause neurodevelopmental disorders.
